Pathway figure: Schematic model on the impact of exogenous MeJA fumigation at breaker stage on aroma profile in the red ‘FL 47’ tomato
Paper: Exogenous MeJA modulates postharvest tomato aroma by suppressing JAs-ethylene signaling crosstalk. Xuehui Li, et al. Front Plant Sci. 2025 Dec 01;16(NA). PMC12703787, F6

Caption: Schematic model on the impact of exogenous MeJA fumigation at breaker stage on aroma profile in the red ‘FL 47’ tomato. MeJA fumigation of breaker ‘FL 47’ tomato suppressed endogenous JAs (especially JA-Ile) and then ethylene biosynthesis & signaling transduction in the red fruit in association with the downregulated gene (SlLOXD, SlAOC, SlAOS, SlOPR3, SlACO1, SlACS2/4, SlMYC2, SlMED25, SlETR3/4/7, SlEIN2, SlEIL1, SlEBF1/2, and SlERF1) mRNA abundance, enzyme (LOX, AOC, AOS, OPR, ACO, and ACS) activities, and ACC content. Afterwards, the mitigated ethylene metabolism would in turn inhibit gene (SlLOXC, SlPSY1, SlCCD1A/B, and SlBCAT1) transcription and substrate (phytoene, phytofluene, trans-lycopene, γ-carotenoid, β-carotenoid, linoleic acid, and linolenic acid) production in their biosynthesis pathways, causing the reduced levels of six key volatiles (including 1-penten-3-one, geranyl acetone, 6-methyl-5-hepten-2-one, 2-methyl butanal, and 3-methyl butanal/ol). The above-mentioned outcome resulted in aroma profile change in the red fruit. Additionally, sugars and organic acids, including TSS, TA, glucose, fructose, sucrose, malate, and citrate were impacted by MeJA treatment as well, causing the alteration of taste profile. The schematic model integrates MeJA→ JA-Ile→ethylene→volatile modules inferred from the data (Figures 1–4). Blue (or red) color of words in the figure represented the negative (or positive) impact of MeJA treatment on gene expressions, enzyme activities, and metabolite production
